gja1b (ZFIN:ZDB-GENE-991105-4)
Organism: Danio rerio
Type: Gene Ontology causal activity model

Annotated activities:
- gja1b has gap junction channel activity [PMID 17599838]
- gja1b has gap junction hemi-channel activity [PMID 17599838]
- gja1b acts causally upstream of or within caudal fin morphogenesis [PMID 15649473]
- gja1b acts causally upstream of or within fin regeneration [PMID 18406403]
- gja1b acts causally upstream of or within medial fin development [PMID 28835471]
- gja1b acts causally upstream of or within cell communication [PMID 17599838]
- gja1b acts causally upstream of or within embryonic hemopoiesis [PMID 15649473]
- gja1b acts causally upstream of or within fin development [PMID 28835471]
- gja1b acts causally upstream of or within bone growth [PMID 27129238]
- gja1b acts causally upstream of or within embryonic skeletal joint morphogenesis [PMID 19150347]
- gja1b acts causally upstream of or within embryonic heart tube development [PMID 15649473]
- gja1b acts causally upstream of or within bone morphogenesis [PMID 27129238]
- gja1b acts causally upstream of or within cell population proliferation [PMID 18406403]
- gja1b acts causally upstream of or within fin morphogenesis [PMID 24278401]
- gja1b acts causally upstream of or within Kupffer's vesicle development [PMID 19799895]
- gja1b has protein binding; input tjp1a [PMID 25915619]
- gja1b has voltage-gated channel activity [PMID 17599838]
Other statements:
- gja1b (located in gap junction) [PMID 19808035]
- gja1b (located in plasma membrane) [PMID 18406403]
- gja1b (part of connexin complex) [PMID 17599838]